Reaction: 6 an oxidized adrenodoxin (MNXM1195) + pregnenolone (MNXM735193) + 4-methylpentanal (MNXM992) + 4 H2O (WATER) = 6 H(+) (MNXM1) + cholesterol (MNXM726122) + 3 O2 (MNXM735438) + 6 a reduced  adrenodoxin (MNXM804)
Mass and charge balanced.
Compounds:
- an oxidized adrenodoxin (MNXM1195; metacycM:Oxidized-adrenal-ferredoxins), Fe2S2*8, charge 2, SMILES [*][*][Fe+3]1([*][*])[S-2][Fe+3]([*][*])([*][*])[S-2]1
- pregnenolone (MNXM735193; chebi:16581), C21H32O2, charge 0, SMILES CC(=O)[C@H]1CC[C@H]2[C@@H]3CC=C4C[C@@H](O)CC[C@]4(C)[C@H]3CC[C@]12C
- 4-methylpentanal (MNXM992; chebi:17998), C6H12O, charge 0, SMILES CC(C)CCC=O
- H2O (WATER; mnx:WATER), H2O, charge 0, SMILES [H]O[H]
- H(+) (MNXM1; mnx:PROTON), H, charge 1, SMILES [H+]
- cholesterol (MNXM726122; chebi:16113), C27H46O, charge 0, SMILES CC(C)CCC[C@@H](C)[C@H]1CC[C@H]2[C@@H]3CC=C4C[C@@H](O)CC[C@]4(C)[C@H]3CC[C@]12C
- O2 (MNXM735438; chebi:15379), O2, charge 0, SMILES O=O
- a reduced  adrenodoxin (MNXM804; metacycM:Reduced-adrenal-ferredoxins), Fe2S2*8, charge 1, SMILES [*][*][Fe+2]1([*][*])[S-2][Fe+3]([*][*])([*][*])[S-2]1

The same reaction in each source database:
- KEGG: Cholesterol + 3 Oxygen + 6 H+ + 6 Reduced adrenal ferredoxin <=> 4-Methylpentanal + Pregnenolone + 4 H2O + 6 Oxidized adrenal ferredoxin
- MetaCyc: cholesterol + 3 dioxygen + 6 a reduced  adrenodoxin + 6 H+ => pregnenolone + 4-methylpentanal + 4 H2O + 6 an oxidized adrenodoxin
- ModelSEED: 3 O2 + 6 H+ + Cholesterol + 6 Reduced adrenodoxin = 4 H2O + Pregnenolone + Isohexanal + 6 Oxidized adrenodoxin
- ModelSEED: 3 O2 + 6 H+ + Cholesterol + 6 Reduced-adrenal-ferredoxins = 4 H2O + Pregnenolone + Isohexanal + 6 Oxidized-adrenal-ferredoxins

Names: cholesterol,reduced-adrenal-ferredoxin:oxygen oxidoreductase (side-chain-cleaving); Cholesterol,reduced-adrenal-ferredoxin:oxygen oxidoreductase (side-chain-cleaving); R02724; cholesterol monooxygenase (side-chain-cleaving)
EC numbers: 1.14.15.6 (cholesterol monooxygenase (side-chain-cleaving))
Source identifiers: KEGG R02724, MetaCyc 1.14.15.6-RXN, ModelSEED rxn11563, ModelSEED rxn46439
MetaNetX MNXR107693
